NU6102
organism not stated, Comparative Toxicogenomics Database, MeSH C466914

NU6102 binds to protein:
- CDK2, CDK4 (PMID 15928920)
